GNA13 (part 2 of 2)
Type: protein
Organism: Homo sapiens
Identifier: Q14344
Protein name: Guanine nucleotide-binding protein subunit alpha-13

Curated causal relations that act on it:
1. HCRTR2 (Orexin receptor type 2) up-regulates the activity of GNA13 by binding.
  Evidence (PMID 31160049; Homo sapiens, HEK-293A cell; GPCR-Ga dataset): Here we systematically quantified ligand-induced interactions between 148 GPCRs and all 11 unique G alpha subunit C-termini. For each receptor, we probed chimeric G alpha subunit activation via a transforming growth factor-alpha (TGF alpha) shedding response in HEK293 cells lacking endogenous Gq/11- and G12/13- signaling.   We defined positive coupling if any member of the subfamily scored LogRAi ≥ -1 and negative coupling if all of the members scored LogRAi < -1 (Figure 3A-B). ROC analysis gives AUC = 0.78 (Figure S4A) when considering high-confidence known coupling data and suggested a threshold of LogRAi ≥ -1.0 for defining true couplings.   The score associated to this interaction has a LogRAi ≥ -1.0.
  Evidence (PMID 37742189; Homo sapiens, HEK-293A cell; Subtype(s): G13; Source: Bouvier, Martemyanov; Cell line: HEK293T (Bouvier, Martemyanov); % of 1' G protein subtype (GproteinDb merged): 36%): Here, we quantitatively measure the enzymatic activity of GPCRs in living cells and reveal the G protein selectivity of 124 GPCRs with the exact rank order of their G protein preference. Using this information, we establish a classification of GPCRs by functional selectivity, discover the existence of a G12/13-coupled receptor, G15-coupled receptors, and a variety of subclasses for Gi/o-, Gq-, and Gs-coupled receptors, culminating in development of the predictive algorithm of G protein selectivity.
  Evidence (PMID 35302493; Homo sapiens, HEK-293A cell; Subtype(s): G13; Source: Bouvier, Martemyanov; Cell line: HEK293T (Bouvier, Martemyanov); % of 1' G protein subtype (GproteinDb merged): 36%): This study describes the development and validation of a genetically encoded ebBRET-based biosensor platform allowing live-cell mapping of GPCR-G protein coupling preferences covering 12 heterotrimeric G proteins. Profiling of 100 therapeutically relevant human GPCRs resulted in 1500 pathway-specific concentration-response curves and revealed a great diversity of coupling profiles ranging from exquisite selectivity to broad promiscuity.In our dataset, which is the first using unmodified GPCRs and Gα proteins (except for Gs), 29% of the receptors coupled to only one family, whereas others displayed more promiscuity by coupling to 2, 3, or 4 families (36%, 25%, and 10%, respectively).
2. HRH1 (Histamine H1 receptor) up-regulates the activity of GNA13 by binding.
  Evidence (PMID 35302493; Homo sapiens, HEK-293A cell; Subtype(s): G13; Source: Bouvier, Martemyanov; Cell line: HEK293T (Bouvier, Martemyanov); % of 1' G protein subtype (GproteinDb merged): 40%): This study describes the development and validation of a genetically encoded ebBRET-based biosensor platform allowing live-cell mapping of GPCR-G protein coupling preferences covering 12 heterotrimeric G proteins. Profiling of 100 therapeutically relevant human GPCRs resulted in 1500 pathway-specific concentration-response curves and revealed a great diversity of coupling profiles ranging from exquisite selectivity to broad promiscuity.In our dataset, which is the first using unmodified GPCRs and Gα proteins (except for Gs), 29% of the receptors coupled to only one family, whereas others displayed more promiscuity by coupling to 2, 3, or 4 families (36%, 25%, and 10%, respectively).
  Evidence (PMID 37742189; Homo sapiens, HEK-293A cell; Subtype(s): G13; Source: Bouvier, Martemyanov; Cell line: HEK293T (Bouvier, Martemyanov); % of 1' G protein subtype (GproteinDb merged): 40%): Here, we quantitatively measure the enzymatic activity of GPCRs in living cells and reveal the G protein selectivity of 124 GPCRs with the exact rank order of their G protein preference. Using this information, we establish a classification of GPCRs by functional selectivity, discover the existence of a G12/13-coupled receptor, G15-coupled receptors, and a variety of subclasses for Gi/o-, Gq-, and Gs-coupled receptors, culminating in development of the predictive algorithm of G protein selectivity.
3. HRH2 (Histamine H2 receptor) up-regulates the activity of GNA13 by binding.
  Evidence (PMID 35302493; Homo sapiens, HEK-293A cell; Subtype(s): G13; Source: Bouvier; Cell line: HEK293T (Bouvier); % of 1' G protein subtype (GproteinDb merged): 32%): This study describes the development and validation of a genetically encoded ebBRET-based biosensor platform allowing live-cell mapping of GPCR-G protein coupling preferences covering 12 heterotrimeric G proteins. Profiling of 100 therapeutically relevant human GPCRs resulted in 1500 pathway-specific concentration-response curves and revealed a great diversity of coupling profiles ranging from exquisite selectivity to broad promiscuity.In our dataset, which is the first using unmodified GPCRs and Gα proteins (except for Gs), 29% of the receptors coupled to only one family, whereas others displayed more promiscuity by coupling to 2, 3, or 4 families (36%, 25%, and 10%, respectively).
4. HTR2C (5-hydroxytryptamine receptor 2C) up-regulates the activity of GNA13 by binding.
  Evidence (PMID 35302493; Homo sapiens, HEK-293A cell; Subtype(s): G13; Source: Bouvier; Cell line: HEK293T (Bouvier); % of 1' G protein subtype (GproteinDb merged): 42%): This study describes the development and validation of a genetically encoded ebBRET-based biosensor platform allowing live-cell mapping of GPCR-G protein coupling preferences covering 12 heterotrimeric G proteins. Profiling of 100 therapeutically relevant human GPCRs resulted in 1500 pathway-specific concentration-response curves and revealed a great diversity of coupling profiles ranging from exquisite selectivity to broad promiscuity.In our dataset, which is the first using unmodified GPCRs and Gα proteins (except for Gs), 29% of the receptors coupled to only one family, whereas others displayed more promiscuity by coupling to 2, 3, or 4 families (36%, 25%, and 10%, respectively).
5. HTR4 (5-hydroxytryptamine receptor 4) up-regulates the activity of GNA13 by binding.
  Evidence (PMID 37742189; Homo sapiens, HEK-293A cell; Subtype(s): G13; Source: Martemyanov; Cell line: HEK293T (Martemyanov); % of 1' G protein subtype (GproteinDb merged): 2%): Here, we quantitatively measure the enzymatic activity of GPCRs in living cells and reveal the G protein selectivity of 124 GPCRs with the exact rank order of their G protein preference. Using this information, we establish a classification of GPCRs by functional selectivity, discover the existence of a G12/13-coupled receptor, G15-coupled receptors, and a variety of subclasses for Gi/o-, Gq-, and Gs-coupled receptors, culminating in development of the predictive algorithm of G protein selectivity.
6. HTR6 (5-hydroxytryptamine receptor 6) up-regulates the activity of GNA13 by binding.
  Evidence (PMID 31160049; Homo sapiens, HEK-293A cell; GPCR-Ga dataset): Here we systematically quantified ligand-induced interactions between 148 GPCRs and all 11 unique G alpha subunit C-termini. For each receptor, we probed chimeric G alpha subunit activation via a transforming growth factor-alpha (TGF alpha) shedding response in HEK293 cells lacking endogenous Gq/11- and G12/13- signaling.   We defined positive coupling if any member of the subfamily scored LogRAi ≥ -1 and negative coupling if all of the members scored LogRAi < -1 (Figure 3A-B). ROC analysis gives AUC = 0.78 (Figure S4A) when considering high-confidence known coupling data and suggested a threshold of LogRAi ≥ -1.0 for defining true couplings.   The score associated to this interaction has a LogRAi ≥ -1.0.
  Evidence (PMID 37742189; Homo sapiens, HEK-293A cell; Subtype(s): G13; Source: Martemyanov; Cell line: HEK293T (Martemyanov); % of 1' G protein subtype (GproteinDb merged): 11%): Here, we quantitatively measure the enzymatic activity of GPCRs in living cells and reveal the G protein selectivity of 124 GPCRs with the exact rank order of their G protein preference. Using this information, we establish a classification of GPCRs by functional selectivity, discover the existence of a G12/13-coupled receptor, G15-coupled receptors, and a variety of subclasses for Gi/o-, Gq-, and Gs-coupled receptors, culminating in development of the predictive algorithm of G protein selectivity.
7. LPAR (protein family: LPAR1, LPAR2, LPAR3) up-regulates GNA13 by binding.
  Evidence (PMID 15856019; Mus musculus, NIH-3T3 cell; inferred from 70% family members): Lysophosphatidic acid (lpa), a major g protein coupled receptor (gpcr)-activating ligand present in serum, elicits growth factor like responses by stimulating specific gpcrs coupled to heterotrimeric g proteins such as g(i), g(q), and g12/13.
8. LPAR1 (Lysophosphatidic acid receptor 1) up-regulates the activity of GNA13 by binding.
  Evidence (PMID 31160049; Homo sapiens, HEK-293A cell; GPCR-Ga dataset): Here we systematically quantified ligand-induced interactions between 148 GPCRs and all 11 unique G alpha subunit C-termini. For each receptor, we probed chimeric G alpha subunit activation via a transforming growth factor-alpha (TGF alpha) shedding response in HEK293 cells lacking endogenous Gq/11- and G12/13- signaling.   We defined positive coupling if any member of the subfamily scored LogRAi ≥ -1 and negative coupling if all of the members scored LogRAi < -1 (Figure 3A-B). ROC analysis gives AUC = 0.78 (Figure S4A) when considering high-confidence known coupling data and suggested a threshold of LogRAi ≥ -1.0 for defining true couplings.   The score associated to this interaction has a LogRAi ≥ -1.0.
  Evidence (PMID 35302493; Homo sapiens, HEK-293A cell; Subtype(s): G13; Source: Bouvier; Cell line: HEK293T (Bouvier); % of 1' G protein subtype (GproteinDb merged): 93%): This study describes the development and validation of a genetically encoded ebBRET-based biosensor platform allowing live-cell mapping of GPCR-G protein coupling preferences covering 12 heterotrimeric G proteins. Profiling of 100 therapeutically relevant human GPCRs resulted in 1500 pathway-specific concentration-response curves and revealed a great diversity of coupling profiles ranging from exquisite selectivity to broad promiscuity.In our dataset, which is the first using unmodified GPCRs and Gα proteins (except for Gs), 29% of the receptors coupled to only one family, whereas others displayed more promiscuity by coupling to 2, 3, or 4 families (36%, 25%, and 10%, respectively).
9. LPAR1 (Lysophosphatidic acid receptor 1) up-regulates GNA13 by binding.
  Evidence (PMID 20331961; Homo sapiens): The receptor, now called lpa1, is a gpcr that couples to heterotrimeric g proteins (gi, gq, g12/13alpha subunits).
  Evidence (PMID 15856019; Mus musculus, NIH-3T3 cell): Lysophosphatidic acid (lpa), a major g protein coupled receptor (gpcr)-activating ligand present in serum, elicits growth factor like responses by stimulating specific gpcrs coupled to heterotrimeric g proteins such as g(i), g(q), and g12/13.
10. LPAR2 (Lysophosphatidic acid receptor 2) up-regulates GNA13 by binding.
  Evidence (PMID 15856019; Homo sapiens): Lysophosphatidic acid (lpa), a major g protein coupled receptor (gpcr)-activating ligand present in serum, elicits growth factor like responses by stimulating specific gpcrs coupled to heterotrimeric g proteins such as g(i), g(q), and g12/13.
11. LPAR2 (Lysophosphatidic acid receptor 2) up-regulates the activity of GNA13 by binding.
  Evidence (PMID 35302493; Homo sapiens, HEK-293A cell; Subtype(s): G13; Source: Bouvier; Cell line: HEK293T (Bouvier); % of 1' G protein subtype (GproteinDb merged): 97%): This study describes the development and validation of a genetically encoded ebBRET-based biosensor platform allowing live-cell mapping of GPCR-G protein coupling preferences covering 12 heterotrimeric G proteins. Profiling of 100 therapeutically relevant human GPCRs resulted in 1500 pathway-specific concentration-response curves and revealed a great diversity of coupling profiles ranging from exquisite selectivity to broad promiscuity.In our dataset, which is the first using unmodified GPCRs and Gα proteins (except for Gs), 29% of the receptors coupled to only one family, whereas others displayed more promiscuity by coupling to 2, 3, or 4 families (36%, 25%, and 10%, respectively).
12. LPAR3 (Lysophosphatidic acid receptor 3) up-regulates GNA13 by binding.
  Evidence (PMID 15856019; Homo sapiens): Lysophosphatidic acid (lpa), a major g protein coupled receptor (gpcr)-activating ligand present in serum, elicits growth factor like responses by stimulating specific gpcrs coupled to heterotrimeric g proteins such as g(i), g(q), and g12/13.
  Evidence (PMID 22863277; Homo sapiens): Serum-borne lysophosphatidic acid (lpa) and sphingosine 1-phosphophate (s1p) act through g12/13-coupled receptors to inhibit the hippo pathway kinases lats1/2 thereby activating yap and taz transcription co-activators, which are oncoproteins repressed by lats1/2.
13. LPAR5 (Lysophosphatidic acid receptor 5) up-regulates the activity of GNA13 by binding.
  Evidence (PMID 31160049; Homo sapiens, HEK-293A cell; GPCR-Ga dataset): Here we systematically quantified ligand-induced interactions between 148 GPCRs and all 11 unique G alpha subunit C-termini. For each receptor, we probed chimeric G alpha subunit activation via a transforming growth factor-alpha (TGF alpha) shedding response in HEK293 cells lacking endogenous Gq/11- and G12/13- signaling.   We defined positive coupling if any member of the subfamily scored LogRAi ≥ -1 and negative coupling if all of the members scored LogRAi < -1 (Figure 3A-B). ROC analysis gives AUC = 0.78 (Figure S4A) when considering high-confidence known coupling data and suggested a threshold of LogRAi ≥ -1.0 for defining true couplings.   The score associated to this interaction has a LogRAi ≥ -1.0.
14. LPAR6 (Lysophosphatidic acid receptor 6) up-regulates the activity of GNA13 by binding.
  Evidence (PMID 31160049; Homo sapiens, HEK-293A cell; GPCR-Ga dataset): Here we systematically quantified ligand-induced interactions between 148 GPCRs and all 11 unique G alpha subunit C-termini. For each receptor, we probed chimeric G alpha subunit activation via a transforming growth factor-alpha (TGF alpha) shedding response in HEK293 cells lacking endogenous Gq/11- and G12/13- signaling.   We defined positive coupling if any member of the subfamily scored LogRAi ≥ -1 and negative coupling if all of the members scored LogRAi < -1 (Figure 3A-B). ROC analysis gives AUC = 0.78 (Figure S4A) when considering high-confidence known coupling data and suggested a threshold of LogRAi ≥ -1.0 for defining true couplings.   The score associated to this interaction has a LogRAi ≥ -1.0.
15. LTB4R (Leukotriene B4 receptor 1) up-regulates the activity of GNA13 by binding.
  Evidence (PMID 35302493; Homo sapiens, HEK-293A cell; Subtype(s): G13; Source: Bouvier; Cell line: HEK293T (Bouvier); % of 1' G protein subtype (GproteinDb merged): 85%): This study describes the development and validation of a genetically encoded ebBRET-based biosensor platform allowing live-cell mapping of GPCR-G protein coupling preferences covering 12 heterotrimeric G proteins. Profiling of 100 therapeutically relevant human GPCRs resulted in 1500 pathway-specific concentration-response curves and revealed a great diversity of coupling profiles ranging from exquisite selectivity to broad promiscuity.In our dataset, which is the first using unmodified GPCRs and Gα proteins (except for Gs), 29% of the receptors coupled to only one family, whereas others displayed more promiscuity by coupling to 2, 3, or 4 families (36%, 25%, and 10%, respectively).
16. MC3R (Melanocortin receptor 3) up-regulates the activity of GNA13 by binding.
  Evidence (PMID 35302493; Homo sapiens, HEK-293A cell; Subtype(s): G13; Source: Bouvier; Cell line: HEK293T (Bouvier); % of 1' G protein subtype (GproteinDb merged): 30%): This study describes the development and validation of a genetically encoded ebBRET-based biosensor platform allowing live-cell mapping of GPCR-G protein coupling preferences covering 12 heterotrimeric G proteins. Profiling of 100 therapeutically relevant human GPCRs resulted in 1500 pathway-specific concentration-response curves and revealed a great diversity of coupling profiles ranging from exquisite selectivity to broad promiscuity.In our dataset, which is the first using unmodified GPCRs and Gα proteins (except for Gs), 29% of the receptors coupled to only one family, whereas others displayed more promiscuity by coupling to 2, 3, or 4 families (36%, 25%, and 10%, respectively).
17. MC4R (Melanocortin receptor 4) up-regulates the activity of GNA13 by binding.
  Evidence (PMID 35302493; Homo sapiens, HEK-293A cell; Subtype(s): G13; Source: Bouvier; Cell line: HEK293T (Bouvier); % of 1' G protein subtype (GproteinDb merged): 30%): This study describes the development and validation of a genetically encoded ebBRET-based biosensor platform allowing live-cell mapping of GPCR-G protein coupling preferences covering 12 heterotrimeric G proteins. Profiling of 100 therapeutically relevant human GPCRs resulted in 1500 pathway-specific concentration-response curves and revealed a great diversity of coupling profiles ranging from exquisite selectivity to broad promiscuity.In our dataset, which is the first using unmodified GPCRs and Gα proteins (except for Gs), 29% of the receptors coupled to only one family, whereas others displayed more promiscuity by coupling to 2, 3, or 4 families (36%, 25%, and 10%, respectively).
18. MRGPRD (Mas-related G protein-coupled receptor member D) up-regulates the activity of GNA13 by binding.
  Evidence (PMID 33886554; Homo sapiens, INER-37 cell; Subtype(s): G13; Source: Lambert; Cell line: HEK293 (Lambert); % of 1' G protein subtype (GproteinDb merged): 45%): Using this threshold G protein coupling was detected for 22 of the 48 receptors and 48 of the 240 pairings in our sample (Fig 3; S1 File). We detected constitutive coupling of 18 receptors to Gi1, 8 receptors to Gs, 6 receptors to Gq, 7 receptors to G13, and 9 receptors to G15. Of the 22 profiled receptors 11 are annotated for G protein coupling in the IUPHAR Guide to Pharmacology (GtoPdb), and within this set there was excellent agreement between our results and annotated coupling
19. NMBR (Neuromedin-B receptor) up-regulates GNA13 by binding.
  Evidence (PMID 11313903; Homo sapiens, prostate gland cancer cell, lung cancer cell): These neuropeptides, including gastrin-releasing peptide, neuromedin b, neurotensin, gastrin, cholecystokinin and arginine vasopressin bind seven transmembrane-spanning receptors that couple to heterotrimeric g proteins. Studies with human small cell lung cancer (sclc) cells support a requirement for balanced signaling through g(q) and g(12/13) proteins leading to intracellular ca2+ mobilization, pkc activation and regulation of the erk and jnk map kinase pathways.
20. NPFFR1 (Neuropeptide FF receptor 1) up-regulates the activity of GNA13 by binding.
  Evidence (PMID 35302493; Homo sapiens, HEK-293A cell; Subtype(s): G13; Source: Bouvier; Cell line: HEK293T (Bouvier); % of 1' G protein subtype (GproteinDb merged): 34%): This study describes the development and validation of a genetically encoded ebBRET-based biosensor platform allowing live-cell mapping of GPCR-G protein coupling preferences covering 12 heterotrimeric G proteins. Profiling of 100 therapeutically relevant human GPCRs resulted in 1500 pathway-specific concentration-response curves and revealed a great diversity of coupling profiles ranging from exquisite selectivity to broad promiscuity.In our dataset, which is the first using unmodified GPCRs and Gα proteins (except for Gs), 29% of the receptors coupled to only one family, whereas others displayed more promiscuity by coupling to 2, 3, or 4 families (36%, 25%, and 10%, respectively).
21. NTSR1 (Neurotensin receptor type 1) up-regulates the activity of GNA13 by binding.
  Evidence (PMID 37742189; Homo sapiens, HEK-293A cell; Subtype(s): G13; Source: Martemyanov, Roth; Cell line: HEK293T (Martemyanov, Roth); % of 1' G protein subtype (GproteinDb merged): 63%): Here, we quantitatively measure the enzymatic activity of GPCRs in living cells and reveal the G protein selectivity of 124 GPCRs with the exact rank order of their G protein preference. Using this information, we establish a classification of GPCRs by functional selectivity, discover the existence of a G12/13-coupled receptor, G15-coupled receptors, and a variety of subclasses for Gi/o-, Gq-, and Gs-coupled receptors, culminating in development of the predictive algorithm of G protein selectivity.
  Evidence (PMID 28341345; Cricetulus longicaudatus, CHO-K1 cell): Altogether, these results reveal for the first time the ability of hNTS1 to directly activate the Gαq-, Gαi1-, GαoA-, and Gα13-mediated signaling pathways
22. P2RY1 (P2Y purinoceptor 1) up-regulates the activity of GNA13 by binding.
  Evidence (PMID 31160049; Homo sapiens, HEK-293A cell; GPCR-Ga dataset): Here we systematically quantified ligand-induced interactions between 148 GPCRs and all 11 unique G alpha subunit C-termini. For each receptor, we probed chimeric G alpha subunit activation via a transforming growth factor-alpha (TGF alpha) shedding response in HEK293 cells lacking endogenous Gq/11- and G12/13- signaling.   We defined positive coupling if any member of the subfamily scored LogRAi ≥ -1 and negative coupling if all of the members scored LogRAi < -1 (Figure 3A-B). ROC analysis gives AUC = 0.78 (Figure S4A) when considering high-confidence known coupling data and suggested a threshold of LogRAi ≥ -1.0 for defining true couplings.   The score associated to this interaction has a LogRAi ≥ -1.0.
23. P2RY10 (Putative P2Y purinoceptor 10) up-regulates the activity of GNA13 by binding.
  Evidence (PMID 31160049; Homo sapiens, HEK-293A cell; GPCR-Ga dataset): Here we systematically quantified ligand-induced interactions between 148 GPCRs and all 11 unique G alpha subunit C-termini. For each receptor, we probed chimeric G alpha subunit activation via a transforming growth factor-alpha (TGF alpha) shedding response in HEK293 cells lacking endogenous Gq/11- and G12/13- signaling.   We defined positive coupling if any member of the subfamily scored LogRAi ≥ -1 and negative coupling if all of the members scored LogRAi < -1 (Figure 3A-B). ROC analysis gives AUC = 0.78 (Figure S4A) when considering high-confidence known coupling data and suggested a threshold of LogRAi ≥ -1.0 for defining true couplings.   The score associated to this interaction has a LogRAi ≥ -1.0.
24. P2RY13 (P2Y purinoceptor 13) up-regulates the activity of GNA13 by binding.
  Evidence (PMID 31160049; Homo sapiens, HEK-293A cell; GPCR-Ga dataset): Here we systematically quantified ligand-induced interactions between 148 GPCRs and all 11 unique G alpha subunit C-termini. For each receptor, we probed chimeric G alpha subunit activation via a transforming growth factor-alpha (TGF alpha) shedding response in HEK293 cells lacking endogenous Gq/11- and G12/13- signaling.   We defined positive coupling if any member of the subfamily scored LogRAi ≥ -1 and negative coupling if all of the members scored LogRAi < -1 (Figure 3A-B). ROC analysis gives AUC = 0.78 (Figure S4A) when considering high-confidence known coupling data and suggested a threshold of LogRAi ≥ -1.0 for defining true couplings.   The score associated to this interaction has a LogRAi ≥ -1.0.
25. P2RY2 (P2Y purinoceptor 2) up-regulates the activity of GNA13 by binding.
  Evidence (PMID 31160049; Homo sapiens, HEK-293A cell; GPCR-Ga dataset): Here we systematically quantified ligand-induced interactions between 148 GPCRs and all 11 unique G alpha subunit C-termini. For each receptor, we probed chimeric G alpha subunit activation via a transforming growth factor-alpha (TGF alpha) shedding response in HEK293 cells lacking endogenous Gq/11- and G12/13- signaling.   We defined positive coupling if any member of the subfamily scored LogRAi ≥ -1 and negative coupling if all of the members scored LogRAi < -1 (Figure 3A-B). ROC analysis gives AUC = 0.78 (Figure S4A) when considering high-confidence known coupling data and suggested a threshold of LogRAi ≥ -1.0 for defining true couplings.   The score associated to this interaction has a LogRAi ≥ -1.0.
26. P2RY4 (P2Y purinoceptor 4) up-regulates the activity of GNA13 by binding.
  Evidence (PMID 31160049; Homo sapiens, HEK-293A cell; GPCR-Ga dataset): Here we systematically quantified ligand-induced interactions between 148 GPCRs and all 11 unique G alpha subunit C-termini. For each receptor, we probed chimeric G alpha subunit activation via a transforming growth factor-alpha (TGF alpha) shedding response in HEK293 cells lacking endogenous Gq/11- and G12/13- signaling.   We defined positive coupling if any member of the subfamily scored LogRAi ≥ -1 and negative coupling if all of the members scored LogRAi < -1 (Figure 3A-B). ROC analysis gives AUC = 0.78 (Figure S4A) when considering high-confidence known coupling data and suggested a threshold of LogRAi ≥ -1.0 for defining true couplings.   The score associated to this interaction has a LogRAi ≥ -1.0.
27. P2RY6 (P2Y purinoceptor 6) up-regulates the activity of GNA13 by binding.
  Evidence (PMID 31160049; Homo sapiens, HEK-293A cell; GPCR-Ga dataset): Here we systematically quantified ligand-induced interactions between 148 GPCRs and all 11 unique G alpha subunit C-termini. For each receptor, we probed chimeric G alpha subunit activation via a transforming growth factor-alpha (TGF alpha) shedding response in HEK293 cells lacking endogenous Gq/11- and G12/13- signaling.   We defined positive coupling if any member of the subfamily scored LogRAi ≥ -1 and negative coupling if all of the members scored LogRAi < -1 (Figure 3A-B). ROC analysis gives AUC = 0.78 (Figure S4A) when considering high-confidence known coupling data and suggested a threshold of LogRAi ≥ -1.0 for defining true couplings.   The score associated to this interaction has a LogRAi ≥ -1.0.
28. PRLHR (Prolactin-releasing peptide receptor) up-regulates the activity of GNA13 by binding.
  Evidence (PMID 31160049; Homo sapiens, HEK-293A cell; GPCR-Ga dataset): Here we systematically quantified ligand-induced interactions between 148 GPCRs and all 11 unique G alpha subunit C-termini. For each receptor, we probed chimeric G alpha subunit activation via a transforming growth factor-alpha (TGF alpha) shedding response in HEK293 cells lacking endogenous Gq/11- and G12/13- signaling.   We defined positive coupling if any member of the subfamily scored LogRAi ≥ -1 and negative coupling if all of the members scored LogRAi < -1 (Figure 3A-B). ROC analysis gives AUC = 0.78 (Figure S4A) when considering high-confidence known coupling data and suggested a threshold of LogRAi ≥ -1.0 for defining true couplings.   The score associated to this interaction has a LogRAi ≥ -1.0.
29. PTGER1 (Prostaglandin E2 receptor EP1 subtype) up-regulates the activity of GNA13 by binding.
  Evidence (PMID 35302493; Homo sapiens, HEK-293A cell; Subtype(s): G13; Source: Bouvier; Cell line: HEK293T (Bouvier); % of 1' G protein subtype (GproteinDb merged): 25%): This study describes the development and validation of a genetically encoded ebBRET-based biosensor platform allowing live-cell mapping of GPCR-G protein coupling preferences covering 12 heterotrimeric G proteins. Profiling of 100 therapeutically relevant human GPCRs resulted in 1500 pathway-specific concentration-response curves and revealed a great diversity of coupling profiles ranging from exquisite selectivity to broad promiscuity.In our dataset, which is the first using unmodified GPCRs and Gα proteins (except for Gs), 29% of the receptors coupled to only one family, whereas others displayed more promiscuity by coupling to 2, 3, or 4 families (36%, 25%, and 10%, respectively).
30. PTGER3 (Prostaglandin E2 receptor EP3 subtype) up-regulates the activity of GNA13 by binding.
  Evidence (PMID 35302493; Homo sapiens, HEK-293A cell; Subtype(s): G13; Source: Bouvier, Martemyanov; Cell line: HEK293T (Bouvier, Martemyanov); HEK293A (); % of 1' G protein subtype (GproteinDb merged): 59%): This study describes the development and validation of a genetically encoded ebBRET-based biosensor platform allowing live-cell mapping of GPCR-G protein coupling preferences covering 12 heterotrimeric G proteins. Profiling of 100 therapeutically relevant human GPCRs resulted in 1500 pathway-specific concentration-response curves and revealed a great diversity of coupling profiles ranging from exquisite selectivity to broad promiscuity.In our dataset, which is the first using unmodified GPCRs and Gα proteins (except for Gs), 29% of the receptors coupled to only one family, whereas others displayed more promiscuity by coupling to 2, 3, or 4 families (36%, 25%, and 10%, respectively).
  Evidence (PMID 37742189; Homo sapiens, HEK-293A cell; Subtype(s): G13; Source: Bouvier, Martemyanov; Cell line: HEK293T (Bouvier, Martemyanov); HEK293A (); % of 1' G protein subtype (GproteinDb merged): 59%): Here, we quantitatively measure the enzymatic activity of GPCRs in living cells and reveal the G protein selectivity of 124 GPCRs with the exact rank order of their G protein preference. Using this information, we establish a classification of GPCRs by functional selectivity, discover the existence of a G12/13-coupled receptor, G15-coupled receptors, and a variety of subclasses for Gi/o-, Gq-, and Gs-coupled receptors, culminating in development of the predictive algorithm of G protein selectivity.
31. PTGER4 (Prostaglandin E2 receptor EP4 subtype) up-regulates the activity of GNA13 by binding.
  Evidence (PMID 37742189; Homo sapiens, HEK-293A cell; Subtype(s): G13; Source: Bouvier, Martemyanov; Cell line: HEK293T (Bouvier, Martemyanov); HEK293A (); % of 1' G protein subtype (GproteinDb merged): 50%): Here, we quantitatively measure the enzymatic activity of GPCRs in living cells and reveal the G protein selectivity of 124 GPCRs with the exact rank order of their G protein preference. Using this information, we establish a classification of GPCRs by functional selectivity, discover the existence of a G12/13-coupled receptor, G15-coupled receptors, and a variety of subclasses for Gi/o-, Gq-, and Gs-coupled receptors, culminating in development of the predictive algorithm of G protein selectivity.
  Evidence (PMID 35302493; Homo sapiens, HEK-293A cell; Subtype(s): G13; Source: Bouvier, Martemyanov; Cell line: HEK293T (Bouvier, Martemyanov); HEK293A (); % of 1' G protein subtype (GproteinDb merged): 50%): This study describes the development and validation of a genetically encoded ebBRET-based biosensor platform allowing live-cell mapping of GPCR-G protein coupling preferences covering 12 heterotrimeric G proteins. Profiling of 100 therapeutically relevant human GPCRs resulted in 1500 pathway-specific concentration-response curves and revealed a great diversity of coupling profiles ranging from exquisite selectivity to broad promiscuity.In our dataset, which is the first using unmodified GPCRs and Gα proteins (except for Gs), 29% of the receptors coupled to only one family, whereas others displayed more promiscuity by coupling to 2, 3, or 4 families (36%, 25%, and 10%, respectively).
32. PTGFR (Prostaglandin F2-alpha receptor) up-regulates the activity of GNA13 by binding.
  Evidence (PMID 35302493; Homo sapiens, HEK-293A cell; Subtype(s): G13; Source: Bouvier; Cell line: HEK293T (Bouvier); HEK293A (); % of 1' G protein subtype (GproteinDb merged): 97%): This study describes the development and validation of a genetically encoded ebBRET-based biosensor platform allowing live-cell mapping of GPCR-G protein coupling preferences covering 12 heterotrimeric G proteins. Profiling of 100 therapeutically relevant human GPCRs resulted in 1500 pathway-specific concentration-response curves and revealed a great diversity of coupling profiles ranging from exquisite selectivity to broad promiscuity.In our dataset, which is the first using unmodified GPCRs and Gα proteins (except for Gs), 29% of the receptors coupled to only one family, whereas others displayed more promiscuity by coupling to 2, 3, or 4 families (36%, 25%, and 10%, respectively).
33. PTH1R (Parathyroid hormone/parathyroid hormone-related peptide receptor) up-regulates the activity of GNA13 by binding.
  Evidence (PMID 37742189; Homo sapiens, HEK-293A cell; Subtype(s): G13; Source: Bouvier, Martemyanov; Cell line: HEK293T (Bouvier, Martemyanov); % of 1' G protein subtype (GproteinDb merged): 36%): Here, we quantitatively measure the enzymatic activity of GPCRs in living cells and reveal the G protein selectivity of 124 GPCRs with the exact rank order of their G protein preference. Using this information, we establish a classification of GPCRs by functional selectivity, discover the existence of a G12/13-coupled receptor, G15-coupled receptors, and a variety of subclasses for Gi/o-, Gq-, and Gs-coupled receptors, culminating in development of the predictive algorithm of G protein selectivity.
  Evidence (PMID 35302493; Homo sapiens, HEK-293A cell; Subtype(s): G13; Source: Bouvier, Martemyanov; Cell line: HEK293T (Bouvier, Martemyanov); % of 1' G protein subtype (GproteinDb merged): 36%): This study describes the development and validation of a genetically encoded ebBRET-based biosensor platform allowing live-cell mapping of GPCR-G protein coupling preferences covering 12 heterotrimeric G proteins. Profiling of 100 therapeutically relevant human GPCRs resulted in 1500 pathway-specific concentration-response curves and revealed a great diversity of coupling profiles ranging from exquisite selectivity to broad promiscuity.In our dataset, which is the first using unmodified GPCRs and Gα proteins (except for Gs), 29% of the receptors coupled to only one family, whereas others displayed more promiscuity by coupling to 2, 3, or 4 families (36%, 25%, and 10%, respectively).
34. S1PR1 (Sphingosine 1-phosphate receptor 1) up-regulates the activity of GNA13 by binding.
  Evidence (PMID 35302493; Homo sapiens, HEK-293A cell; Subtype(s): G13; Source: Bouvier; Cell line: HEK293T (Bouvier); % of 1' G protein subtype (GproteinDb merged): 86%): This study describes the development and validation of a genetically encoded ebBRET-based biosensor platform allowing live-cell mapping of GPCR-G protein coupling preferences covering 12 heterotrimeric G proteins. Profiling of 100 therapeutically relevant human GPCRs resulted in 1500 pathway-specific concentration-response curves and revealed a great diversity of coupling profiles ranging from exquisite selectivity to broad promiscuity.In our dataset, which is the first using unmodified GPCRs and Gα proteins (except for Gs), 29% of the receptors coupled to only one family, whereas others displayed more promiscuity by coupling to 2, 3, or 4 families (36%, 25%, and 10%, respectively).
35. S1PR2 (Sphingosine 1-phosphate receptor 2) up-regulates the activity of GNA13 by binding.
  Evidence (PMID 31160049; Homo sapiens, HEK-293A cell; GPCR-Ga dataset): Here we systematically quantified ligand-induced interactions between 148 GPCRs and all 11 unique G alpha subunit C-termini. For each receptor, we probed chimeric G alpha subunit activation via a transforming growth factor-alpha (TGF alpha) shedding response in HEK293 cells lacking endogenous Gq/11- and G12/13- signaling.   We defined positive coupling if any member of the subfamily scored LogRAi ≥ -1 and negative coupling if all of the members scored LogRAi < -1 (Figure 3A-B). ROC analysis gives AUC = 0.78 (Figure S4A) when considering high-confidence known coupling data and suggested a threshold of LogRAi ≥ -1.0 for defining true couplings.   The score associated to this interaction has a LogRAi ≥ -1.0.
36. S1PR2 (Sphingosine 1-phosphate receptor 2) up-regulates GNA13 by binding.
  Evidence (PMID 22863277; Homo sapiens): Serum-borne lysophosphatidic acid (lpa) and sphingosine 1-phosphophate (s1p) act through g12/13-coupled receptors to inhibit the hippo pathway kinases lats1/2 thereby activating yap and taz transcription co-activators, which are oncoproteins repressed by lats1/2.
37. S1PR3 (Sphingosine 1-phosphate receptor 3) up-regulates GNA13 by binding.
  Evidence (PMID 10488065; Homo sapiens, HEK-293 cell): Edg-3 and edg-5 couple not only to gibut also to gqand g13.
38. TACR1 (Substance-P receptor) up-regulates the activity of GNA13 by binding.
  Evidence (PMID 37742189; Homo sapiens, HEK-293A cell; Subtype(s): G13; Source: Martemyanov; Cell line: HEK293T (Martemyanov); % of 1' G protein subtype (GproteinDb merged): 48%): Here, we quantitatively measure the enzymatic activity of GPCRs in living cells and reveal the G protein selectivity of 124 GPCRs with the exact rank order of their G protein preference. Using this information, we establish a classification of GPCRs by functional selectivity, discover the existence of a G12/13-coupled receptor, G15-coupled receptors, and a variety of subclasses for Gi/o-, Gq-, and Gs-coupled receptors, culminating in development of the predictive algorithm of G protein selectivity.
39. TACR2 (Substance-K receptor) up-regulates the activity of GNA13 by binding.
  Evidence (PMID 37742189; Homo sapiens, HEK-293A cell; Subtype(s): G13; Source: Martemyanov; Cell line: HEK293T (Martemyanov); % of 1' G protein subtype (GproteinDb merged): 7%): Here, we quantitatively measure the enzymatic activity of GPCRs in living cells and reveal the G protein selectivity of 124 GPCRs with the exact rank order of their G protein preference. Using this information, we establish a classification of GPCRs by functional selectivity, discover the existence of a G12/13-coupled receptor, G15-coupled receptors, and a variety of subclasses for Gi/o-, Gq-, and Gs-coupled receptors, culminating in development of the predictive algorithm of G protein selectivity.
40. TACR3 (Neuromedin-K receptor) up-regulates the activity of GNA13 by binding.
  Evidence (PMID 31160049; Homo sapiens, HEK-293A cell; GPCR-Ga dataset): Here we systematically quantified ligand-induced interactions between 148 GPCRs and all 11 unique G alpha subunit C-termini. For each receptor, we probed chimeric G alpha subunit activation via a transforming growth factor-alpha (TGF alpha) shedding response in HEK293 cells lacking endogenous Gq/11- and G12/13- signaling.   We defined positive coupling if any member of the subfamily scored LogRAi ≥ -1 and negative coupling if all of the members scored LogRAi < -1 (Figure 3A-B). ROC analysis gives AUC = 0.78 (Figure S4A) when considering high-confidence known coupling data and suggested a threshold of LogRAi ≥ -1.0 for defining true couplings.   The score associated to this interaction has a LogRAi ≥ -1.0.
  Evidence (PMID 37742189; Homo sapiens, HEK-293A cell; Subtype(s): G13; Source: Martemyanov; Cell line: HEK293T (Martemyanov); % of 1' G protein subtype (GproteinDb merged): 67%): Here, we quantitatively measure the enzymatic activity of GPCRs in living cells and reveal the G protein selectivity of 124 GPCRs with the exact rank order of their G protein preference. Using this information, we establish a classification of GPCRs by functional selectivity, discover the existence of a G12/13-coupled receptor, G15-coupled receptors, and a variety of subclasses for Gi/o-, Gq-, and Gs-coupled receptors, culminating in development of the predictive algorithm of G protein selectivity.
41. TBXA2R (Thromboxane A2 receptor) up-regulates the activity of GNA13 by binding.
  Evidence (PMID 37742189; Homo sapiens, HEK-293A cell; Subtype(s): G13; Source: Martemyanov; Cell line: HEK293A (); HEK293T (Martemyanov); % of 1' G protein subtype (GproteinDb merged): 98%): Here, we quantitatively measure the enzymatic activity of GPCRs in living cells and reveal the G protein selectivity of 124 GPCRs with the exact rank order of their G protein preference. Using this information, we establish a classification of GPCRs by functional selectivity, discover the existence of a G12/13-coupled receptor, G15-coupled receptors, and a variety of subclasses for Gi/o-, Gq-, and Gs-coupled receptors, culminating in development of the predictive algorithm of G protein selectivity.
  Evidence (PMID 31160049; Homo sapiens; GPCR-Ga dataset): Here we systematically quantified ligand-induced interactions between 148 GPCRs and all 11 unique G alpha subunit C-termini. For each receptor, we probed chimeric G alpha subunit activation via a transforming growth factor-alpha (TGF alpha) shedding response in HEK293 cells lacking endogenous Gq/11- and G12/13- signaling.   We defined positive coupling if any member of the subfamily scored LogRAi ≥ -1 and negative coupling if all of the members scored LogRAi < -1 (Figure 3A-B). ROC analysis gives AUC = 0.78 (Figure S4A) when considering high-confidence known coupling data and suggested a threshold of LogRAi ≥ -1.0 for defining true couplings.   The score associated to this interaction has a LogRAi ≥ -1.0.
42. VIPR1 (Vasoactive intestinal polypeptide receptor 1) up-regulates the activity of GNA13 by binding.
  Evidence (PMID 37742189; Homo sapiens, HEK-293A cell; Subtype(s): G13; Source: Bouvier, Martemyanov; Cell line: HEK293T (Bouvier, Martemyanov); % of 1' G protein subtype (GproteinDb merged): 37%): Here, we quantitatively measure the enzymatic activity of GPCRs in living cells and reveal the G protein selectivity of 124 GPCRs with the exact rank order of their G protein preference. Using this information, we establish a classification of GPCRs by functional selectivity, discover the existence of a G12/13-coupled receptor, G15-coupled receptors, and a variety of subclasses for Gi/o-, Gq-, and Gs-coupled receptors, culminating in development of the predictive algorithm of G protein selectivity.
  Evidence (PMID 35302493; Homo sapiens, HEK-293A cell; Subtype(s): G13; Source: Bouvier, Martemyanov; Cell line: HEK293T (Bouvier, Martemyanov); % of 1' G protein subtype (GproteinDb merged): 37%): This study describes the development and validation of a genetically encoded ebBRET-based biosensor platform allowing live-cell mapping of GPCR-G protein coupling preferences covering 12 heterotrimeric G proteins. Profiling of 100 therapeutically relevant human GPCRs resulted in 1500 pathway-specific concentration-response curves and revealed a great diversity of coupling profiles ranging from exquisite selectivity to broad promiscuity.In our dataset, which is the first using unmodified GPCRs and Gα proteins (except for Gs), 29% of the receptors coupled to only one family, whereas others displayed more promiscuity by coupling to 2, 3, or 4 families (36%, 25%, and 10%, respectively).
43. ITK (Tyrosine-protein kinase ITK/TSK) up-regulates the activity of GNA13 by phosphorylation.
  Evidence (PMID 23454662; Homo sapiens): This ability of Itk to phosphorylate Galpha13 was abolished in Itk mutants R29C (no longer able to interact with the membrane, and thus unable to interact with Galpha13) and K391M (no kinase activity) (XREF_FIG). To determine whether Itk is a downstream mediator of Galpha13, we examined whether Galpha13 could interact with Itk when locked in the GDP bound or GTP bound state.
44. PRKACA (cAMP-dependent protein kinase catalytic subunit alpha) down-regulates the activity of GNA13 by phosphorylation at Thr203 (ILLARRPtKGIHEYD).
  Evidence (PMID 12399457; Chlorocebus aethiops): PKA directly phosphorylates Galpha(13). Galpha(13)-T203A mutant (in COS-7 cells) could not be phosphorylated by PKA. PKA blocks Rho activation by phosphorylation of Galpha(13) Thr(203).
45. hsa-miR-182-5p (microRNA) represses the expression of GNA13 by post transcriptional regulation.
  Evidence (PMID 23329838; Homo sapiens, PC-3 cell): Taken together these data indicate that GNA13 is an important target of miR-182 and -200a, which bind to the 3'-UTR of GNA13 and down-regulate its protein expression in PC3 cells
46. hsa-miR-200a-5p (microRNA) represses the expression of GNA13 by post transcriptional regulation.
  Evidence (PMID 23329838; Homo sapiens, PC-3 cell): Taken together these data indicate that GNA13 is an important target of miR-182 and -200a, which bind to the 3 -UTR of GNA13 and down-regulate its protein expression in PC3 cells.
47. hsa-miR-29c-5p (microRNA) represses the expression of GNA13 by post transcriptional regulation.
  Evidence (PMID 25193986; Homo sapiens, SW-620 cell): These data provide evidence that PTP4A1 and GNA13 are direct targets of miR-29c, and that their expression is negatively regulated by miR-29c in CRC cells.   miR-29c directly targets PTP4A1 and GNA13 3'-UTR.
48. hsa-miR-31-5p (microRNA) represses the expression of GNA13 by post transcriptional regulation.
  Evidence (PMID 25889182; Homo sapiens, MDA-MB-231 cell): This data provide compelling evidence that miR-31 directly binds to the GNA13-3′-UTR and inhibits its activity.   our data indicates that loss of miR-31 in breast cancers leads to increased GNA13 expression and cancer cell invasion.